Glycine biosynthesis in Geotalea daltonii (strain DSM 22248 / JCM 15807 / FRC-32) (Geobacter daltonii)

Class: Amino-acid biosynthesis

Sub-pathway: glycine from L-serine
Step 1 of 1: Serine hydroxymethyltransferase, gene glyA (Geob_2618), UniProt B9M0W5, EC 2.1.2.1
  (6R)-5,10-methylene-5,6,7,8-tetrahydrofolate + glycine + H2O = (6S)-5,6,7,8-tetrahydrofolate + L-serine [RHEA:15481]
  Cofactors: pyridoxal 5'-phosphate
  Location: Cytoplasm
  Evidence for the pathway: by sequence model
